# Kreysigine
KEGG compound C16714

Properties
* Formula: C22H27NO5
* Exact mass: 385.1889
* Mol weight: 385.45

Reactions
* Floramultine + S-Adenosyl-L-methionine <=> Kreysigine + S-Adenosyl-L-homocysteine (R08455, EC 2.1.1.-)

Pathways
* Isoquinoline alkaloid biosynthesis (map00950)
* Biosynthesis of alkaloids derived from shikimate pathway (map01063)

Classification
* Phytochemical compounds > Alkaloids > Alkaloids derived from tyrosine > Isoquinoline alkaloids

Cross-references
* PubChem: 96023238
* ChEBI: 80678
* KNApSAcK: C00027632
* NIKKAJI: J15.994H
